FYB1 (Homo sapiens): relations recorded in PhosphoSitePlus

FYB1 has its phosphorylation controlled by FYN [PMID 7504057, 9207119, 9671755, 10497204, 10570256, 15570572 and 25 more].